Receptor: CDON+PTCH2
Organism: Homo sapiens

Ligands in cell-cell communication lists:
- SHH (Sonic hedgehog protein): listed by OmniPath ligrecextra